CCNB1 (cyclin B1)
Signalling relations curated in SPIKE. Organism: Homo sapiens.

- Member of: ccnb1:cdk1 (complex); CycB (family); Cyclin B [cytosol] (family); cyclin B1*/CDC2 (complex)
- Upstream: E2F2 activates (+) CCNB1 by transcription regulation. Generated from Curie catalysis cre1020 and reaction () [Zhu 2004, PMID 15510213] [Calzone 2008, PMID 18319725]
- Upstream: E2F3 activates (+) CCNB1 by transcription regulation. Generated from Curie catalysis cre1050 and reaction () [Calzone 2008, PMID 18319725] [Zhu 2004, PMID 15510213]
- Upstream: E2F8 inhibits (-) CCNB1 by transcription regulation. Generated from Curie catalysis cre1166 and reaction () [Calzone 2008, PMID 18319725]
- Upstream: E2F1 activates (+) CCNB1 by transcription regulation. Generated from Curie catalysis cre920 and reaction () [Calzone 2008, PMID 18319725] [Zhu 2004, PMID 15510213]
- Upstream: APC/CDC20 inhibits (-) CCNB1 by ubiquitination. Notes by CellDesigner

PMID: 16123593
CDTYPE:STATE_TRANSITIONGenerated from Curie catalysis re260_c_s739 and reaction (re260) [Yamamoto 2005, PMID 15733663] [Gutierrez 2006, PMID 16647857] [Calzone 2008, PMID 18319725] [Fung 2005, PMID 16123593]
- Upstream: ELAVL1 activates (+) CCNB1 by mrna stability [Zhao 2008, PMID 18519672]
- Upstream: NF-Y activates (+) CCNB1 by transcription regulation [Lindqvist 2009, PMID 19364923]
- Upstream: FOXM1 activates (+) CCNB1 by transcription regulation [Wang 2001, PMID 11391529] [Leung 2001, PMID 11682060] [Costa 2005, PMID 15689977] [Ye 1999, PMID 10567581] [Kim 2005, PMID 15817462] [Wang 2001, PMID 11572993]
- Upstream: E2F4 inhibits (-) CCNB1 by transcription regulation [Zhu 2004, PMID 15510213]
- Upstream: E2F1-3 activates (+) CCNB1 by transcription regulation [Zhu 2004, PMID 15510213]
- Upstream: MYBL2 activates (+) CCNB1 by transcription regulation [Zhu 2004, PMID 15510213]
- Upstream: NF-Y inhibits (-) CCNB1 by transcription regulation
- Upstream: TP73 inhibits (-) CCNB1 by transcription regulation [Innocente 2005, PMID 15737644]
- Upstream: ING1 inhibits (-) CCNB1 by transcription regulation [Campos 2004, PMID 15526165]
- Upstream: SP1 inhibits (-) CCNB1 by transcription regulation [Innocente 2005, PMID 15737644] [Innocente 2005, PMID 15710382]
- Upstream: APC/C-FZR1 inhibits (-) CCNB1 by ubiquitination. Cdh1 is essential for endoreplication of placental giant cells. [Li 2008, PMID 19160489]
- Upstream: PLK1 activates (+) CCNB1 by phosphorylation [Lindqvist 2009, PMID 19364923] [van Vugt 2010, PMID 20126263]
- Upstream: APC/C-CDC20 inhibits (-) CCNB1 by ubiquitination [Yamamoto 2005, PMID 15733663]
- Upstream: TLX1 regulates (effect not stated) CCNB1 by transcription regulation [Chen 2006, PMID 16407851]
- Interacts with: CIB1 [PMID 8756624]; FOXM1 [PMID 15024056]; BRCA1 (IP) [PMID 16713569]; QKI (IP) [PMID 16713569]; CDK1 (Y2H) [PMID 11331587, 17145710]; CDKN1B (Y2H) [PMID 17145710]; CDKN1A [PMID 15251430]; PLK1 [PMID 12524548, 20126263]; PIN1 (IP) [PMID 16713569]; PTCH1 [PMID 11331587]; PKMYT1 (Y2H) [PMID 17145710]; CCNB1IP1 (Y2H) [PMID 12612082]; SEC62 (IP) [PMID 16713569]; MYT1 (IP) [PMID 10373560]